A drug

## Properties
- Formula: C9H13N3O6
- Exact mass: 259.0804
- Mol weight: 259.22
- Source: Eupenicillium brefeldianum

## Efficacy
- Immunosuppressant, Inosine monophosphate synthetase inhibitor

## Targets
- IMPDH

## Pathways of the targets
- Purine metabolism (hsa00230)
- Metabolic pathways (hsa01100)

## Class
- Anti-inflammatory
- DG01985  Disease modifying anti-rheumatic drug (DMARD)

The drug described above: Mizoribine (JP18/INN)
KEGG drug D01392
Also called: Bredinin (TN)

## Classification
- Therapeutic category of drugs in Japan > 3  Agents affecting metabolism > 39  Other agents affecting metabolism > 399  Miscellaneous > 3999  Others
- Drug groups > Anti-inflammatory > DG01985  Disease modifying anti-rheumatic drug (DMARD)
- Drug classes > Antirheumatic agent > DG01985  Disease modifying anti-rheumatic drug (DMARD)
- Target-based classification of drugs > Enzymes > Oxidoreductases (EC1) > Dehydrogenases > IMPDH
- Drugs listed in the Japanese Pharmacopoeia > Chemicals

## Comment
- Ribofuranyl derivative
- Therapeutic category: 3999
- Product: D01392<JP>

## Cross-references
- CAS: 50924-49-7
- PubChem: 7848455
- PDB-CCD: MZR[PDBj]
- LigandBox: D01392
- NIKKAJI: J3.188G
